# LRRC75A
Organism: Homo sapiens
Identifier: Q8NAA5
Protein name: Leucine-rich repeat-containing protein 75A

Regulation collected from pathway and interaction resources:
- E2F4 (Transcription factor E2F4) regulates transcription of LRRC75A [HTRIdb; PMID 17531812]

Intercellular roles and location: intracellular